GAC1 (SGD:S000005704)
GO-CAM causal activity model. Organism: Saccharomyces cerevisiae S288C.

Annotated activities:
- GAC1 has heat shock protein binding [direct assay: PMID 10207049]
- GAC1 acts in mitotic spindle assembly checkpoint signaling [mutant phenotype: PMID 10072380]
- GAC1 acts in glycogen metabolic process [physical interaction: PMID 8289829]
- GAC1 acts in meiotic cell cycle [physical interaction: PMID 8754819]
- GAC1 acts in response to heat [mutant phenotype: PMID 10207049]
- GAC1 has protein phosphatase regulator activity [genetic interaction: PMID 1310938]
- GAC1 has protein phosphatase regulator activity; input GLC7 [mutant phenotype: PMID 11459182]
Other statements:
- GAC1 (part of protein phosphatase type 1 complex) [direct assay: PMID 8289829]